Protein arginine N-methyltransferase 9 (gene PRMT9, UniProt Q6P2P2, HMDBP13358); also called Protein arginine N-methyltransferase 10

Organism: Homo sapiens
EC: 2.1.1.320
Specific function: Arginine methyltransferase that can both catalyze the formation of omega-N monomethylarginine (MMA) and symmetrical dimethylarginine (sDMA). Specifically mediates the symmetrical dimethylation of SF3B2. Involved in the regulation of alternative splicing of pre-mRNA (PubMed:25737013, PubMed:25979344).

Associated metabolites
Dimethylarginine

Gene Ontology
Biological process: mRNA processing
Cellular component: cytoplasm
Molecular function: protein-arginine N-methyltransferase activity; protein-arginine omega-N symmetric methyltransferase activity; protein-arginine omega-N monomethyltransferase activity

References
PMID 14702039, PMID 15815621, PMID 15489334, PMID 17974005, PMID 17005254, PMID 19300908, PMID 25737013, PMID 25979344